Glycine, serine and threonine metabolism in an organism that the file does not name
Subsystem of OptFlux repository model iCyc792, a genome-scale metabolic model of an organism that the file does not name. It holds 15 reactions and 16 genes.
The model file names no subsystems; reactions are grouped by the subsystem or pathway that their identifiers have in BiGG, VMH, KEGG or MetaCyc, so a group may be only a fragment of its pathway.

reaction | equation | compartment | EC | gene rule | PMID
rxn00337: ATP:L-aspartate 4-phosphotransferase | L-Aspartate + ATP ⇌ ADP + 4-Phospho-L-aspartate | cytosol | 2.7.2.4 | PCC7424_3243 | -
rxn01643: L-Aspartate-4-semialdehyde:NADP+ oxidoreductase (phosphorylating) | Phosphate + NADP + L-Aspartate4-semialdehyde ⇌ H+ + 4-Phospho-L-aspartate + NADPH | cytosol | 1.2.1.11 | PCC7424_0757 | -
rxn01300: ATP:L-homoserine O-phosphotransferase | ATP + L-Homoserine → H+ + ADP + O-Phospho-L-homoserine | cytosol | 2.7.1.39 | PCC7424_1080 | -
rxn01069: O-Phospho-L-homoserine phospho-lyase (adding water) | H2O + O-Phospho-L-homoserine → H+ + Phosphate + L-Threonine | cytosol | 4.2.3.1 | (PCC7424_2502) or (PCC7424_0595) | -
rxn00737: L-threonine ammonia-lyase | L-Threonine → NH3 + 2-Oxobutyrate | cytosol | 4.3.1.19 | PCC7424_0305 | -
rxn01302: L-Homoserine:NADP+ oxidoreductase | NADP + L-Homoserine ⇌ H+ + L-Aspartate4-semialdehyde + NADPH | cytosol | 1.1.1.3 | PCC7424_0286 | -
rxn12191 | H+ + NADPH + Betaine aldehyde → NADP + Choline | cytosol | 1.1.1.1 | (PCC7424_3674) and (PCC7424_5216) | -
rxn01102: ATP:(R)-glycerate 3-phosphotransferase | ATP + Glycerate → ADP + 3-Phosphoglycerate | cytosol | 2.7.1.31 | PCC7424_0354 | -
rxn01101: 3-Phospho-D-glycerate:NAD+ 2-oxidoreductase | NAD + 3-Phosphoglycerate ⇌ NADH + H+ + 3-Phosphonooxypyruvate | cytosol | 1.1.1.95 | PCC7424_4778 | -
rxn00422: L-Serine:pyruvate aminotransferase | Pyruvate + L-Serine → L-Alanine + Hydroxypyruvate | cytosol | 2.6.1.51 | PCC7424_5094 | -
rxn00692: 5,10-Methylenetetrahydrofolate:glycine hydroxymethyltransferase | H2O + 5-10-Methylenetetrahydrofolate + Glycine ⇌ Tetrahydrofolate + L-Serine | cytosol | 2.1.2.1 | PCC7424_4802 | -
rxn00424: L-Serine:glyoxylate aminotransferase | L-Serine + Glyoxalate → Glycine + Hydroxypyruvate | cytosol | 2.6.1.45 | PCC7424_3803 | -
rxn00269: Aminoacetic acid:oxygen oxidoreductase (deaminating) | H2O + O2 + Glycine → NH3 + H2O2 + Glyoxalate | cytosol | 1.4.3.19 | PCC7424_1568 | -
rxn00274: Succinyl-CoA:glycine C-succinyl-transferase(decarboxylating) | Acetyl-CoA + Glycine ⇌ CoA + L-2-Amino-acetoacetate | cytosol | 2.3.1.29 | PCC7424_2980 | -
rxn00165: L-serine ammonia-lyase | L-Serine ⇌ NH3 + Pyruvate | cytosol | 4.3.1.19 | PCC7424_0305 | -

Genes: PCC7424_3243, PCC7424_0757, PCC7424_5094, PCC7424_4802, PCC7424_2502, PCC7424_0595, PCC7424_4778, PCC7424_1080, PCC7424_0286, PCC7424_3674, PCC7424_5216, PCC7424_0354, PCC7424_1568, PCC7424_2980, PCC7424_3803, PCC7424_0305